Enzyme: alanine---tRNA ligase
EC 6.1.1.7
Class: Ligases > Forming carbon-oxygen bonds > Ligases forming aminoacyl-tRNA and related compounds
Systematic name: L-alanine:tRNAAla ligase (AMP-forming)
Also called: alanyl-tRNA synthetase; alanyl-transfer ribonucleate synthetase; alanyl-transfer RNA synthetase; alanyl-transfer ribonucleic acid synthetase; alanine-transfer RNA ligase; alanine transfer RNA synthetase; alanine tRNA synthetase; alanine translase; alanyl-transfer ribonucleate synthase; AlaRS; Ala-tRNA synthetase

[Reaction]
ATP + L-alanine + tRNAAla = AMP + diphosphate + L-alanyl-tRNAAla

[Reactions in KEGG]
ATP + L-Alanine + tRNA(Ala) <=> AMP + Diphosphate + L-Alanyl-tRNA (R03038)

[Substrates]
ATP; L-alanine; tRNA(Ala)

[Products]
AMP; diphosphate; L-alanyl-tRNA(Ala)

[Pathways]
Aminoacyl-tRNA biosynthesis (map00970)

[Orthologs]
alanyl-tRNA synthetase (AARS, alaS, K01872): human AARS1, AARS2; budding yeast ALA1; Arabidopsis ALATS, EMB1030; E. coli alaS

[History]
EC 6.1.1.7 created 1961

[References]
HOLLEY RW and GOLDSTEIN J. An alanine-dependent, ribonuclease-inhibited conversion of adenosine 5'-phosphate to adenosine triphosphate. II. Reconstruction of the system from purified components. J Biol Chem 234:1765-8 (1959) PMID:13672960
WEBSTER GC. Isolation of an alanine-activating enzyme from pig liver. Biochim Biophys Acta 49:141-52 (1961) PMID:13783653
